Ppp1cc (MGI:MGI:104872)
GO-CAM causal activity model. Organism: Mus musculus.

Annotated activities:
- Ppp1cc acts causally upstream of or within regulation of nucleocytoplasmic transport [mutant phenotype: PMID 17369396]
- Ppp1cc acts causally upstream of or within protein dephosphorylation [sequence orthology: GO_REF:0000008]
- Ppp1cc acts causally upstream of or within spermatogenesis (occurs in spermatid; occurs in testis) [mutant phenotype: PMID 9882500]
- Ppp1cc acts causally upstream of or within blastocyst development [mutant phenotype: PMID 12606345]
- Ppp1cc acts causally upstream of or within neuron differentiation [sequence similarity: PMID 17202132]
- Ppp1cc has phosphatase activity; part of protein dephosphorylation [direct assay: PMID 25605614]
- Ppp1cc has protein binding; input Tmem225 [physical interaction: PMID 25605614]
- Ppp1cc has protein binding; input Hdac1 [physical interaction: PMID 16109736]
- Ppp1cc has protein binding; input Wbp11 [physical interaction: PMID 14640981]
- Ppp1cc has protein binding; input Wasf1 [physical interaction: PMID 12931191]
- Ppp1cc has protein binding; input Prkaca [physical interaction: PMID 12931191]
- Ppp1cc has protein binding; input Bad [physical interaction: PMID 12931191]
- Ppp1cc has protein binding; input Gck [physical interaction: PMID 12931191]
- Ppp1cc has protein serine/threonine phosphatase activity; input Hdac7 [direct assay: PMID 17369396]
- Ppp1cc has protein serine/threonine phosphatase activity [direct assay: PMID 14640981]
Other statements:
- Ppp1cc (located in mitochondrial outer membrane (part of hepatocyte)) [direct assay: PMID 12931191]
- Ppp1cc (located in mitochondrion) [direct assay: PMID 12931191]